Reaction: kanosamine-6-phosphate phosphohydrolase
KEGG reaction R10547

## Equation
Kanosamine 6-phosphate + H2O <=> Kanosamine + Orthophosphate

## Compounds
* H2O (C00001, H2O)
* Orthophosphate (C00009, H3PO4)
* Kanosamine (C12212, C6H13NO5)
* Kanosamine 6-phosphate (C12213, C6H14NO8P)

## Substrate-product pairs
* Kanosamine / Kanosamine 6-phosphate (RC00017)

## Pathways
* Biosynthesis of various antibiotics (map00998)
* Metabolic pathways (map01100)
* Biosynthesis of secondary metabolites (map01110)

## Modules
* Kanosamine biosynthesis, glucose-6P => kanosamine (M00877)

## Enzymes
* kanosamine-6-phosphate phosphatase (EC 3.1.3.92)

## Orthologs
* kanosamine-6-phosphate phosphatase (ntdB, K18654)

## Cross-references
* RHEA: 37558
